gluconeogenesis (part 1 of 2)

Organism: Homo sapiens
Source: HumanCyc 17.1

Steps (part 1 of 2):
1. pyruvate + bicarbonate + ATP => ADP + H+ + oxaloacetate + phosphate (EC 6.4.1.1; PYRUVATE-CARBOXYLASE-RXN)
   enzyme: pyruvate carboxylase, encoded by PC; located in mitochondrion; evidence: experimental, PMID 9597748. Note: Pyruvate carboxylase is a biotin dependent mitochondrial enzyme that catalyzes the ATP dependent carboxylation of pyruvate to oxaloacetate, that was originally discovered during the elucidation of the gluconeogenic pathway in chicken liver [PMID 13840551]. Oxaloacetate is required for the synthesis of glucose, fat, several amino acids and certain neurotransmitters [PMID 9597748]. The activity of pyruvate carboxylase is controlled by intramitochondrial concentrations of acetyl-CoA and pyruvate in the short term, while diseases like diabetes and hyperthyroidism increase its activity in the long term [PMID 9597748]. Pyruvate carboxylase is a homotetramer. Each subunit contains 3 functional domains, biotin carboxylation, transcarboxylation and biotin carboxyl carrier domains [PMID 10229653]. It is widely distributed in the animal and plant kingdoms and is expressed in a tissue specific manner in mammals. The highest activity is found in the gluconeogenic tissues of liver and kidney, lipogenic tissues of adipose tissue and lactating mammary gland, and pancreatic islets. It is expressed moderately in other tissues. This would account for its major role in gluconeogenesis and lipogenesis. Recent experiments have shown that tissue specific inhibition of pyruvate carboxylase may have a therapeutic role in hepatic insulin resistance and type 2 diabetes mellitus [PMID 23423574]. Pyruvate carboxylase deficiency is a rare autosomal recessive trait ranging in severity, which include mild episodes of lacticacidosis, mental retardation, hyperammonaemia and abnormal redox states [PMID 12437512].
2. H+ + oxaloacetate + NADH <=> (S)-malate + NAD+ (EC 1.1.1.37; MALATE-DEH-RXN)
   enzyme: malate dehydrogenase, encoded by MDH2; located in mitochondrial matrix; evidence: experimental, PMID 20167786. Note: Malate dehydrogenase catalyzes the reversible reduction of oxaloacetate to malate utilizing NAD+/NADH as cofactors [PMID 6849808]. In eukaryotes there are two distinct isozymes, cytosolic malate dehydrogenase and mitochondrial malate dehydrogenase, which form part of a shuttle system (malate/aspartate shuttle). This shuttle facilitates the transport of reducing equivalents between the mitochondria and the cytosol [PMID 6849808]. Only mitochondrial malate dehydrogenase plays a role in the TCA cycle. It has recently been shown that the activity of the malate dehydrogenase enzyme is enhanced by lysine acetylation, a mechanism that helps to regulate metabolic networks [PMID 20167786].
3. (S)-malate + NAD+ <=> H+ + oxaloacetate + NADH (EC 1.1.1.37; RXN66-525)
   enzyme: malate dehydrogenase, encoded by MDH1; evidence: experimental, PMID 6625603. Note: Malate dehydrogenase catalyzes the reversible oxidation of malate to oxaloacetate, utilizing the NAD/NADH cofactors [PMID 6849808]. In eukaryotes there are two distinct isozymes, cytosolic malate dehydrogenase and mitochondrial malate dehydrogenase which form part of a shuttle system (malate/aspartate shuttle). This enables transport of reducing equivalents between the mitochondria and cytosol [PMID 6849808]. The HS00361 gene has been cloned and mapped to chromosome 2p15 [PMID 8786100]. The enzyme from liver has been isolated and its physical and kinetic properties were determined. The kinetics of the cytosolic enzyme were consistent with an Ordered Bi Bi mechanism [PMID 6625603]. The native molecular mass of human liver cytosolic malate dehydrogenase as determined by gel filtration chromatography was 72 kDa, suggesting that the enzyme is a dimer. The purified enzyme showed isoelectric heterogeneity in the pH range 5.2 to 6.0 [PMID 6625603].
4. oxaloacetate + GTP <=> GDP + CO2 + phosphoenolpyruvate (EC 4.1.1.32; 4.1.1.32-RXN)
   enzyme: phosphoenolpyruvate carboxykinase, encoded by PCK1; located in cytosol; evidence: experimental, PMID 2981716. Note: Phosphoenolpyruvate carboxykinase (GTP) (PEPCK) is a key regulatory enzyme in hepatic gluconeogenesis [PMID 6304730]. There are two isozyme of the enzyme in eukaryotes, cytosolic phosphoenolpyruvate carboxykinase (GTP) and phosphoenolpyruvate carboxykinase [GTP], mitochondrial. PEPCK activity is regulated by the binding of GTP [PMID 11851336]. Protein synthesis is controlled by cyclic AMP [PMID 1655770]. Induction by cyclic AMP is mediated by multiple promoter cis elements proximal to the PEPCK gene [PMID 12237288]. The same promoter cis-sequence involved in mediating the induction of PEPCK gene transcription by cAMP is also required for thyroid hormone responsiveness [PMID 1657985]. Like many of the enzymes involved in metabolism, PEPCK is postranslationally regulated by lysine acetylation [PMID 20167786]. Acetylation of PEPCK mediates its degradation via UBR5 ubiquitin ligase [PMID 21726808]. This is a key mechanism in the regulation of gluconeogenesis. Defects in PEPCK cause cytosolic phosphoenolpyruvate carboxykinase deficiency (C-PEPCKD), a rare autosomal recessive disease caused by impaired gluconeogenesis. Features of the disease include hypotonia, hepatomegaly, lactic acidosis and hypoglycemia [PMID 179269].
5. H2O + phosphoenolpyruvate <=> 2-phospho-D-glycerate (EC 4.2.1.11; 2PGADEHYDRAT-RXN)
   enzyme: phosphoglycerate enolase, encoded by ENO2; evidence: experimental, PMID 2045099. Note: Mammalian enolase is composed of 3 subunits, alpha, beta and gamma, which can form homo or heterodimers and make up 3 isoforms of the enzyme, alpha enolase, beta enolase and gamma enolase [PMID 2373081]. The alpha/gamma heterodimer and the gamma/gamma homodimeric form of the enzyme are expressed in brain [PMID 3208766]. Antibodies against gamma enolase have been found in the serum of patients with adult T cell leukemia and may be used as a diagnostic marker for the disease [PMID 12353304].
   enzyme: phosphoglycerate enolase, encoded by ENO3; evidence: experimental, PMID 11506403. Note: Mammalian enolase is composed of 3 subunits, alpha, beta and gamma, which can form homo or heterodimers and make up 3 isoforms of the enzyme, alpha enolase, beta enolase and gamma enolase [PMID 2373081]. The alpha/beta heterodimer and beta/beta homodimer are found in skeletal muscle. In adult human muscle, the majority of enolase activity is accounted for by the beta-enolase subunit. Mutations in the ENO3 gene result in glycogen storage disease type 13 [PMID 11506403].
   enzyme: phosphoglycerate enolase, encoded by ENO1; evidence: experimental, PMID 1369209. Note: Mammalian enolase is composed of 3 subunits, alpha, beta and gamma, which can form homo or heterodimers and make up 3 isoforms of the enzyme, alpha enolase, beta enolase and gamma enolase [PMID 2373081]. Alpha enolase is a multifunctional enzyme. Besides its role in glycolysis and gluconeogenesis, it can mediate various processes such as growth control, hypoxia tolerance and allergic responses. It is a receptor and activator of plasminogen on the cell surface of leukocytes and neurons and may therefore function in the intravascular and pericellular fibrinolytic system [PMID 12666133]. It can also stimulate immunoglobulin production [PMID 1369209]. An alternatively translated product of the ENO1 gene has been shown to be identical to myc promoter-binding protein 1 (MBP-1) [PMID 10802057]. MBP1 binds to the myc promoter and acts as a transcriptional repressor [PMID 2005901]. ENO1 maps to a region of human chromosome 1 frequently deleted in human cancers, making alpha enolase a potential candidate for tumor suppression. Alpha-enolase is an autoantigen in Hashimoto encephalopathy, a rare autoimmune disease associated with Hashimoto thyroiditis [PMID 12297304].
6. 2-phospho-D-glycerate <=> 3-phospho-D-glycerate (EC 5.4.2.1; 3PGAREARR-RXN)
   enzyme: phosphoglycerate mutase, encoded by PGAM1; evidence: experimental, PMID 2543188. Note: There are three isoforms of phosphoglycerate mutase (PGAM) in mammals, bisphosphoglycerate mutase in erythrocytes, phosphoglycerate mutase 2 (type M) in muscle and phosphoglycerate mutase 1 (type B) in all other tissues [PMID 6262916]. The enzyme is a homodimer that catalyzes the interconversion of 2-phosphoglycerate and 3-phosphoglycerate using 2,3-bisphosphoglycerate [PMID 8447317]. It can also catalyze EC 5.4.2.4 and EC 3.1.3.13 to a lesser extent. The expression of PGAM is developmentally regulated. Fetal skeletal muscle has almost entirely the PGAM-B isoform which transitions to the PGAM-M isoform during the 3rd month of gestation [PMID 8447317]. PGAM1 is activated by an intrinsic phosphatase that converts 2,3-bisphosphoglycerate to 2-PGA, phosphorylating histidine in the active site histidine [PMID 2543188]. The phosphohistidine is required to carryout the mutase reaction, converting 3-PGA to 2-PGA in glycolysis. PGAM1 may catalyze a rate-determining step in glycolysis in some tissue like tumor cells, heart and leukocytes [PMID 22157007]. Inhibition of PGAM1 is lethal to cancer cells [PMID 16200062]. Glycolysis can be regulated by sirtuin mediated deacetylation of PGAM1 [PMID 22157007]. There are several members of the PGAM-B gene family in humans that are processed genes. Evolutionary analysis indicates that the PGAM-B gene is the progenitor of the PGAM-M gene [PMID 2846553].
   enzyme: phosphoglycerate mutase, encoded by PGAM2; evidence: experimental, PMID 2543188. Note: There are three isoforms of phosphoglycerate mutase (PGAM) in mammals, bisphosphoglycerate mutase in erythrocytes, phosphoglycerate mutase 2 (type M) in muscle and phosphoglycerate mutase 1 (type B) in all other tissues [PMID 6262916]. The enzyme is a homodimer that catalyzes the interconversion of 2-phosphoglycerate and 3-phosphoglycerate using 2,3-bisphosphoglycerate as a cofactor [PMID 8447317]. It can also catalyze EC 5.4.2.4 and EC 3.1.3.13 to a lesser extent. The expression of PGAM is developmentally regulated. Fetal skeletal muscle has almost entirely the PGAM-B isoform which transitions to the PGAM-M isoform during the 3rd month of gestation [PMID 8447317]. Patients with genetic defects involving the muscle specific PGAM enzyme have a deficiency of PGAM activity in muscle resulting in cramps, muscle necrosis and myoglobinuria post-exercise [PMID 8447317]. The disorder is inherited in an autosomal recessive fashion [PMID 6308514].
   enzyme: phosphoglycerate mutase, encoded by BPGM; evidence: experimental, PMID 15181008
7. 3-phospho-D-glycerate + ATP <=> ADP + 1,3-bisphospho-D-glycerate (EC 2.7.2.3; PHOSGLYPHOS-RXN)
   enzyme: phosphoglycerate kinase, encoded by PGK2; located in cytosol; evidence: experimental, PMID 3453121. Note: Phosphoglycerate kinase (PGK) catalyzes the interconversion of 1,3 diphosphoglycerate and 3-phosphoglycerate. Enzyme activity during glycolysis produces one mole of ATP [PMID 6188151]. There are two isoforms of PGK, phosphoglycerate kinase 1 and phosphoglycerate kinase 2. The human PGK-1 gene is an X-linked gene consisting of 11 exons and 10 introns constitutively expressed in all somatic cells [PMID 3453121]. X-ray chrystallography studies of the horse muscle enzyme have revealed two protein domains for the enzyme [PMID 450128]. The PGK sequence has been highly conserved through the course of evolution. Several PGK variants exist, some of them are deficient in enzyme activity and can cause hemolytic anemia [PMID 7391028]. PGK-2 is an autosomal gene expressed in the testis in the late stages of spermatogenesis. The autosomal sequence lacks introns and has features of a processed gene or retroposon [PMID 3453121].
   enzyme: phosphoglycerate kinase, encoded by PGK1; evidence: experimental, PMID 18463139. Note: Phosphoglycerate kinase (PGK) catalyzes the interconversion of 1,3 diphosphoglycerate and 3-phosphoglycerate. Enzyme action during glycolysis produces one mole of ATP [PMID 6188151]. There are two isoforms of PGK, phosphoglycerate kinase 1 and phosphoglycerate kinase 2. The human PGK-1 gene is an X-linked gene consisting of 11 exons and 10 introns constitutively expressed in all somatic cells [PMID 3453121]. X-ray chrystallography studies of the horse muscle enzyme have revealed two protein domains for the enzyme [PMID 450128]. The PGK sequence has been highly conserved through the course of evolution. Several PGK variants exist, some of them are deficient in enzyme activity and can cause hemolytic anemia [PMID 7391028]. PGK-2 is an autosomal gene expressed in the testis in the late stages of spermatogenesis. The autosomal sequence lacks introns and has features of a processed gene or retroposon [PMID 3453121].
8. H+ + 1,3-bisphospho-D-glycerate + NADH <=> phosphate + NAD+ + D-glyceraldehyde 3-phosphate (EC 1.2.1.12; GAPOXNPHOSPHN-RXN)
   enzyme: glyceraldehyde-3-phosphate dehydrogenase, encoded by GAPDHS; evidence: experimental, PMID 21269272. Note: Glyceraldehyde-3-phosphate dehydrogenase (GAPDH) is a key enzyme in glycolysis that catalyzes the first step of the pathway by converting D-glyceraldehyde 3-phosphate (G3P) into 3-phospho-D-glyceroyl phosphate [PMID 3170585]. It also catalyzes the reverse reaction in gluconeogenesis. Full length cDNAs encoding the enzyme have been isolated and sequenced several times [PMID 6096821, 2987855]. The gene has also been cloned and analyzed, and shown to consist of 9 exons and 8 introns. Transfection of rodent cells with the intact human gene resulted in the expression of a correctly initiated mRNA and an enzymatically active human GAPDH polypeptide [PMID 3170585]. The protein is known to possess diverse activities in mammalian cells, which are strictly regulated according to subcellular localization and oligomeric structure. In addition to its classical glycolytic function as a cytoplasmic tetramer, the enzyme can be translocated to the nucleus, where it involved in neuronal apoptosis, tRNA export, DNA replication and DNA repair ([PMID 10407139] and references therein, [PMID 12428732]). Several highly homologous genes are present in human DNA, most of which are considered to be pseudogenes [PMID 6095107, 6096136, 2793178]. GAPDH has multiple isoforms including glyceraldehyde-3-phosphate dehydrogenase [PMID 20164570]. This isozyme is essential for the survival of spermatozoa in the testis and a putative target for non hormonal contraception [PMID 21269272].
   enzyme: glyceraldehyde-3-phosphate dehydrogenase, encoded by GAPDH; evidence: experimental, PMID 3170585. Note: Glyceraldehyde-3-phosphate dehydrogenase (GAPDH) is a key enzyme in glycolysis that catalyzes the first step of the pathway by converting D-glyceraldehyde 3-phosphate (G3P) into 3-phospho-D-glyceroyl phosphate [PMID 3170585]. It also catalyzes the reverse reaction in gluconeogenesis. Full length cDNAs encoding the enzyme have been isolated and sequenced several times [PMID 6096821, 2987855]. The gene has also been cloned and analyzed, and shown to consist of 9 exons and 8 introns. Transfection of rodent cells with the intact human gene resulted in the expression of a correctly initiated mRNA and an enzymatically active human GAPDH polypeptide [PMID 3170585]. The protein is known to possess diverse activities in mammalian cells, which are strictly regulated according to subcellular localization and oligomeric structure. In addition to its classical glycolytic function as a cytoplasmic tetramer, the enzyme can be translocated to the nucleus, where it involved in neuronal apoptosis, tRNA export, DNA replication and DNA repair ([PMID 10407139] and references therein, [PMID 12428732]). Several highly homologous genes are present in human DNA, most of which are considered to be pseudogenes [PMID 6095107, 6096136, 2793178]. GAPDH has multiple isoforms including testis-specific glyceraldehyde-3-phosphate dehydrogenase monomer [PMID 20164570].

Identifier: PWY66-399
Pathway class: Gluconeogenesis
Evidence: experimental
References: PMID 10448530, 11544610

Summary:
General Background Blood glucose levels in mammals are maintained during fasting by utilization of liver glycogen stores. When this reserve is depleted, glucose must be generated from non-sugar carbon substrates in the process known as gluconeogenesis. Most of the reactions in the process are the exact reversal of glycolysis reactions. However, the three reactions of glycolysis catalyzed by glucokinase/hexokinase, phosphofructokinase and pyruvate kinase that occur with a free energy change are circumvented during gluconeogenesis by using different enzymes. Gluconeogenesis in mammals is perfomed primarily in the liver and to a lesser extent in the kidney cortex and intestine. The pathway is considered to start with pyruvate. The liver utilizes mainly lactate (EC 1.1.1.27) and alanine (EC 2.6.1.2) as the pyruvate source [PMID 458501]. Glycerol can also function as a gluconeogenic precursor, entering the pathway at the level of dihydroxyacetone phosphate (EC 2.7.1.30 and EC 1.1.1.8). Lactate is formed in skeletal muscle cells during anaerobic glycolysis [PMID 14960150]. It is converted to pyruvate by lactate dehydrogenase. The conversion of glucose to lactate and back to glucose is referred to as the Cori cycle [PMID 5355347, 10484349]. In humans, gluconeogenesis occurs during periods of fasting or rigorous exercise. As carbohydrates are limited under these circumstances, it is often associated with ketosis. Hepatic gluconeogenesis is tightly regulated by the opposing actions of insulin and glucagon [PMID 19450513]. About this Pathway In mammals gluconeogenesis is initiated in the mitochondria with the carboxylation of pyruvate to form oxaloacetate. This reaction is catalyzed by pyruvate carboxylase and requires 1 molecule of ATP [PMID 13840551]. The enzyme is stimulated by high levels of acetyl coA produced by β oxidation of fatty acids and inhibited by high levels of ADP [PMID 9597748]. Most of the remaining steps of gluconeogenesis occur in the cytosol. Since oxaloacetate cannot leave the mitochondria, two enzymes, mitochondrial malate dehydrogenase and cytosolic malate dehydrogenase, form part of a shuttle to transport oxaloacetate from the mitochondria to the cytosol. Oxaloacetate is first reduced to malate in an NADH-dependent reaction catalyzed by mitochondrial malate dehydrogenase. Malate is transported into the cytosol and oxidized back to oxaloacetate by cytosolic malate dehydrogenase [PMID 6849808]. The cytosolic phosphoenolpyruvate decarboxylase decarboxylates and phosphorylates oxaloacetate to form phosphoenolpyruvate at the expense of 1 mole of GTP [PMID 6304730]. The next steps are akin to reverse glycolysis, with the exception of the rate limiting step of gluconeogenesis, the conversion of fructose-1,6-bisphosphate to fructose-6-phosphate, which is catalyzed by the gluconeogenic enzyme fructose-1,6-bisphosphatase [PMID 8387495]. The final step of gluconeogenesis occurs in the lumen of the endoplasmic reticulum, where glucose-6-phosphate is hydrolyzed to glucose by glucose-6-phosphatase [PMID 12093795]. Glucose transporters in the endoplasmic reticulum membrane then shuttle glucose into the cytoplasm [PMID 8211187]. Since many tissues (for example, skeletal muscle) lack glucose-6-phosphatase, in these tissues gluconeogenesis is utilized for the synthesis of glycogen rather than free glucose.
